Mrtfa (myocardin related transcription factor A)
Mus musculus, PhosphoSitePlus regulatory sites

Protein type: Oncoprotein; Transcription, coactivator/corepressor
UniProt: Q8K4J6

Modified sites with a known effect (3):
- S487 phosphorylation: VKFGSTGsTPPVSPT | process: transcription, induced | note: regulates the expression of IL-6;  regulates re-endothelialization | PMID 33171330
- T488 phosphorylation: KFGSTGStPPVSPTP | process: transcription, induced | note: regulates the expression of IL-6;  regulates re-endothelialization | PMID 33171330
- S492 phosphorylation: TGSTPPVsPTPSERS | process: transcription, induced | note: regulates the expression of IL-6;  regulates re-endothelialization | PMID 33171330
